A compound

Properties
Formula: C16H22O10
Exact mass: 374.1213
Mol weight: 374.34

Classification
Phytochemical compounds > Terpenoids > Monoterpenoids (C10) > Secoiridoids
Dietary phytochemicals [br08012.html] > Other phytochemicals

The compound described above: Swertiamarin
KEGG compound C09800

Cross-references
CAS: 17388-39-5
PubChem: 11988
KNApSAcK: C00003100
NIKKAJI: J10.346B
